transient receptor potential cation channel subfamily A member 1
KEGG ortholog K04984
Symbol: TRPA1, ANKTM1

Pathways:
Inflammatory mediator regulation of TRP channels (map04750)

Diseases:
Familial episodic pain syndrome (H01391)

Functional classification:
KEGG Orthology (KO) > Brite Hierarchies > Protein families: signaling and cellular processes > Ion channels
Ion channels > Voltage-gated cation channels > Transient receptor potential channel (TRP)

Genes in model organisms:
Homo sapiens (human): TRPA1
Mus musculus (house mouse): Trpa1
Drosophila melanogaster (fruit fly): pain, pyx, wtrw, TrpA1
Rattus norvegicus (rat): Trpa1
Danio rerio (zebrafish): trpa1a, trpa1b

Cross-references:
GO: 0097604
TC: 1.A.4.6.1 1.A.4.6.2 1.A.4.6.3 1.A.4.6.5

References:
Bautista DM et al. TRPA1 mediates the inflammatory actions of environmental irritants and proalgesic agents. Cell 124:1269-82 (2006) doi:10.1016/j.cell.2006.02.023
